Substance interaction with lung resident cell membrane components leading to atherosclerosis via acute phase response (part 1 of 2)
Adverse outcome pathway 237, AOP-Wiki. Short name: Interaction with lung cells leading to atherosclerosis
OECD status: Under Development

Abstract:
AOP237 describes key events initiated with the interaction of substances with the membrane components of the pulmonary cells, and leading to atherosclerosis in humans. Atherosclerosis is defined as the thickening of the wall of an artery due to plaque deposition, and this condition can lead to severe events as myocardial infarction and stroke. This AOP presents the induction of acute phase response as a pathway for atherosclerosis progression. The interaction between a substance and the lung resident cell membrane components is the molecular initiating event (MIE; Event 1495) for this AOP; this interaction leads to an increased secretion of proinflammatory mediators [Key event (KE)1; Event 1496]. The release of proinflammatory factors triggers an increase in transcription of genes encoding acute phase proteins (KE2; Event 1438), leading to systemic acute phase response (KE3; Event 1439) once the acute phase proteins are translated and released into the systemic circulation. A continuous acute phase response leads to atherosclerosis, the adverse outcome (AO) of this AOP (Event 1443).
AOP 237 mainly focus on particles or particulate matter as stressors, however other compounds or inflammatory conditions that induce acute phase response, can be consider stressors and lead to atherosclerosis. In addition, most of the evidence is based on animal studies (mice) as a model for the human system, however the adverse outcome of the present AOP, atherosclerosis, is only applicable to humans. The AOP presents the biological plausibility, evidence and quantitative understanding for the relationship between KEs. In addition, evidence that KE2, KE3 and AO occur after the MIE is presented as non-adjacent relationships. This AOP presents a mechanism of substance-induced acute phase response leading to atherosclerosis, and it can be used for regulatory purposes and health-based risk assessments of inhalable materials.

Events in order:
1. Molecular initiating event: Substance interaction with the lung resident cell membrane components [molecular level]
2. Key event: Increased, secretion of proinflammatory mediators [cellular level]
3. Key event: Transcription of genes encoding acute phase proteins, Increased [organ level]
4. Key event: Systemic acute phase response [organ level]
5. Adverse outcome: Atherosclerosis [individual level]

Causal links:
- Substance interaction with the lung resident cell membrane components leads to Increased, secretion of proinflammatory mediators (adjacent, evidence moderate, quantitative understanding moderate)
- Increased, secretion of proinflammatory mediators leads to Transcription of genes encoding acute phase proteins, Increased (adjacent, evidence high, quantitative understanding moderate)
- Transcription of genes encoding acute phase proteins, Increased leads to Systemic acute phase response (adjacent, evidence high, quantitative understanding moderate)
- Systemic acute phase response leads to Atherosclerosis (adjacent, evidence high, quantitative understanding high)
- Substance interaction with the lung resident cell membrane components leads to Transcription of genes encoding acute phase proteins, Increased (non-adjacent, evidence high, quantitative understanding moderate)
- Substance interaction with the lung resident cell membrane components leads to Systemic acute phase response (non-adjacent, evidence high, quantitative understanding moderate)
- Substance interaction with the lung resident cell membrane components leads to Atherosclerosis (non-adjacent, evidence high, quantitative understanding moderate)
- Increased, secretion of proinflammatory mediators leads to Systemic acute phase response (non-adjacent, evidence high, quantitative understanding moderate)

Prototypical stressors: Lipopolysaccharride (CAS NOCAS); Graphene oxide nanoparticles; Carbon nanotubes; Insoluble nano-sized particles; Virus

Taxa (evidence): human (high), mouse (high)
Life stages: Adult (high)
Sex: Male (high), Female (high)

Background:
Cardiovascular disease (CVD) is the leading cause of death worldwide, being responsible for 32% of all deaths in 2019 (WHO; http://www.who.int). The term CVD covers all diseases of the cardiovascular system, including atherosclerosis, which is manifested as increased plaque deposition or build-up in the arteries. Although, atherosclerosis is not a cause of death, it can lead to fatal conditions as stroke and myocardial infarction. Atherosclerosis is normally an asymptotic disease and is initiated by a biological, chemical or physical insult to the artery walls. This leads to the expression of cell adhesion molecules on the endothelial lining of the arteries, which facilitates the activation, recruitment, and migration of monocytes through the endothelial monolayer (Cybulsky et al., 2001; Hansson & Libby, 2006). Inside the intima layer, the monocytes differentiate into macrophages and internalize fatty deposits (mainly oxidized low-density lipoprotein). This results in them transforming into foam cells, which is a major component of the atherosclerotic fatty streaks. The fatty streaks reduce the elasticity of the artery walls and the foam cells promote a pro-inflammatory environment by secretion of cytokines and reactive oxidative species. In addition, foam cells also induce the recruitment of smooth muscle cells to the intima. Added together, these changes lead to the formation of plaques on the artery walls. A fibrous cap of collagen and vascular smooth muscle cells protects the necrotic core and stabilizes the plaque (Libby, 2012; Virmani et al., 2005). However, blood clots can be formed if the plaque ruptures. These may travel with the bloodstream and obstruct the blood flow of smaller vessels, e.g. the coronary arteries, which ultimately can lead to myocardial infarction.
Inhalation of particulate matter, chemicals and pathogens have been related to increased pulmonary inflammation. Whereas a normal immune reaction is crucial for effective elimination of threats to the body, chronic and unresolved inflammation has been linked to both adverse pulmonary and adverse systemic effects in humans. In concordance with this, various retrospective and prospective epidemiological studies have linked pulmonary exposure to respirable air particulates with increased the risk of developing CVD (Clancy, Goodman, Sinclair, & Dockery, 2002; Dockery et al., 1993; Pope et al., 2004; Pope et al., 1995). Inhalation of particles has been proposed to affect the cardiovascular system in several different ways, including through disruption of vasomotor function and through acceleration of plaque progression in atherosclerosis (Cao et al., 2014; Moller et al., 2016).
Acute phase response is characterized by the change in plasma concentration of acute phase proteins (APP), along with other physiological changes during inflammatory conditions (Gabay & Kushner, 1999; Mantovani & Garlanda, 2023). Serum amyloid A (SAA) and C-reactive protein (CRP) are the major acute phase proteins in humans and are considered risk factors for CVDs (Table 1 presents acute phase response characteristics in humans and mice). In particular, SAA restricts the transport of cholesterol to the liver, allowing the accumulation of cholesterol in arteries and the formation of foam cells.
Table 1. Selected differences in APR between humans and mice.
Characteristic | Humans | Mice
Number of identified genes involved in acute phase response | 61 | 62
Major acute phase proteins | CRP, SAA | Haptoglobin, SAA, serum amyloid P
Moderate and minor acute phase proteins | Haptoglobin, fibrinogen, α1 acid glycoprotein | CRP, fibrinogen
SAA isoforms | Saa1, Saa2 and Saa4 | Saa1, Saa2, Saa3 and Saa4
References: (Cray, 2012; Gabay & Kushner, 1999; NCBI, 2023; Tannock et al., 2018).
Atherosclerosis is a disease influenced by multiple factors including high levels of lipoproteins in blood, elevated blood pressure, smoking, obesity, type 2 diabetes, diet, and physical activity (Herrington, Lacey, Sherliker, Armitage, & Lewington, 2016; Libby et al., 2019; Raitakari, Pahkala, & Magnussen, 2022). Inflammation is also involved in atherosclerosis, providing pathways via which risk factors might cause the development and advancement of atherosclerotic plaques (Libby, 2021a, 2021b). Therefore, although inflammation and acute phase response are not the only causes of atherosclerosis, the early key events (KE1, KE2 and KE3) can be used to evaluate the particle-induced risk of developing atherosclerosis.
For the development of AOP 237, the MIE and KE1 from AOP 173 have been used (AOP 173: Substance interaction with the pulmonary resident cell membrane components leading to pulmonary fibrosis). The information presented in AOP 173 has not been modified for AOP 237.
The development of the present AOP was supported by the EU project NanoPASS (Grant number: 101092741) and the Focused Research Effort on Chemicals in the Working Environment (FFIKA) form the Danish Government.

Evidence for chemical initiation (Substance interaction with the lung resident cell membrane components):
As stated earlier, there are many different ways by which pro-fibrotic stressors can interact with the components of cell membrane and often involve multiple interactions at the same time. Few studies investigate the exact interaction between the stressor and the cellular membrane components. Asbestos and silica crystals engage scavenger receptors present on the macrophages (Murthy et al., 2015). Bleomycin binds high affinity bleomycin binding sites present on rat alveolar macrophage surfaces, leading to macrophage activation (Denholm and Phan, 1990). However, the consequences of such interactions such as, the release of PRR agonists DAMPs (alarmins) from dying or injured cells, increased gene or protein synthesis downstream of receptor binding or in the case of NMs, their cellular uptake, are measured routinely as indicative of occurrence of such interactions (Nel et al., 2009; Cheng et al., 2013). Because of the phys-chem properties such as surface charge, NMs and asbestos like materials can bind to cellular macromolecules and cell surface/membrane components, which in turn, facilitate their uptake and intracellular sequestration by the cells (NIOSH, 2011a; Pascolo et al., 2013). Several DAMPs that can be effectively measured in biological samples and cultured cells include High Mobility Group Binding 1 (HMGB1) protein, Heat Shock proteins (HSPs), uric acid, annexins, and S100 proteins (Bianchi, 2007). Of all DAMPs, interleukin (IL)-1α is the most commonly measured alarmin. IL-1α is the principal pro-inflammatory moiety and is a designated ‘alarmin’ in the cell that alerts the host to injury or damage (Di Paolo and Shayakhmetov, 2016). It is shown that administration of necrotic cells to mice results in neutrophilic inflammation that was entirely mediated by IL-1α released from the dying or necrosed cells and consequent activation of IL-1 Receptor 1 (IL-1R1) signalling (Suwara et al., 2014). IL-1α is released following exposure to MWCNTs (Nikota et al., 2017) and silica (Rabolli et al., 2014). Although IL1-b is not a designated alarmin, its secretion following exposure to stressors is routinely assessed and is linked to initiation of cell or tissue injury.
Other high aspect ratio fibres such as asbestos and CNTs induce frustrated phagocytosis and acute cell injury (Boyles et al., 2015; Dörger et al., 2001; Brown et al., 2007; Kim et al., 2010; Poland et al., 2008), leading to DAMP release (Nikota et al, 2017), inflammation and immune responses.

Regulatory relevance (Atherosclerosis):
Atherosclerosis is the principal cause of cardiovascular diseases including myocardial infarction, stroke and angina pectoris (Frostegard, 2013; Jebari-Benslaiman et al., 2022; Libby et al., 2019). In turn, cardiovascular diseases are the principal cause of deaths worldwide and measures have been made by many countries to control risk factors and prevent this disease (Vaduganathan, Mensah, Turco, Fuster, & Roth, 2022). A review by Libby (Libby, 2021) highlights that the risk factor profile for atherosclerosis has shifted as levels of low-density lipoprotein (LDL) cholesterol, blood pressure and smoking have decreased. New risk factors for atherosclerosis include disturbed sleep, physical inactivity, the microbiome, and air pollution (Libby, 2021). The World Health Organization (WHO) has estimated that 6.7 million annual premature deaths are associated with exposure to ambient air pollution (Vaduganathan et al., 2022; WHO, 2023).

Domain of applicability:
This AOP is applicable to adult humans of both sexes. Although atherosclerosis is a condition that begins during childhood and progresses through life, its clinical manifestation is mostly observed in older individuals (Raitakari, Pahkala, & Magnussen, 2022).
Susceptible populations include smokers, dyslipidaemic individuals, and people with pre-existing CVD and diabetes who have increased baseline levels of CRP (Emerging Risk Factors et al., 2010; Rizo-Tellez, Sekheri, & Filep, 2023).
The AOP is applicable to inhaled stressors, which can interact with the pulmonary system, and induce pulmonary inflammation.

Essentiality of the key events:
For the development of AOP 237, the molecular initiating event (MIE) and key event (KE) 1 from AOP 173 have been reused (AOP 173: Substance interaction with the pulmonary resident cell membrane components leading to pulmonary fibrosis). As part of the scientific review of AOP 237, the reused KEs and KER, MIE, KE1 and KER1 have been slightly revised.
Support for essentiality of KEs | Defining question | High | Moderate | Low
What is the impact on downstream KEs and/or the AO if an upstream KE is modified or prevented? | Direct evidence from specifically designed experimental studies illustrating prevention or impact on downstream KEs and/or the AO if upstream KEs are blocked or modified | Indirect evidence that modification of one or more upstream KEs is associated with a corresponding (increase or decrease) in the magnitude or frequency of downstream KEs | No or contradictory experimental evidence of the essentiality of any of the KEs.
MIE: Substance interaction with the lung resident cell membrane components (Event 1495) | Moderate. Although not routinely measured in experimental models, it is known that the interaction of a substance with the components of pulmonary system is a prerequisite for stressor-induced lung toxicity. This is especially true for particle-induced toxicity. For example, binding of toll-like receptor (Tlr) 2 and Tlr4 by the stressors is shown to activate the downstream pro-inflammatory response (KE1) in vivo. Knockout of Tlr2 results in inhibition of Saa1 mRNA expression in liver tissue (KE2) and in plasma (KE3) following pulmonary exposure to nanoparticles of carbon black and graphene oxide, and carbon nanotubes in mice (Danielsen et al., 2021). Knockout of Tlr4 prevents the lipopolysaccharide induced increase of cytokine/chemokines mRNA levels in lung tissue and the systemic acute phase response (KE3) in mice (Danielsen et al., 2021). Stressors such as graphene oxide, reduced graphene oxide, nanoclay, ZnO particles, single-walled and multiwalled nanotubes, titanium dioxide nanoparticles, carbon black nanoparticles have a dose-response relationship with transcription of genes encoding acute phase proteins (KE2: Transcription of genes encoding acute phase proteins, Increased) and the systemic acute phase response (KE3: Systemic acute phase response ) (Bengtson et al., 2017; Di Ianni et al., 2020; Monse et al., 2018; Poulsen et al., 2017; Saber et al., 2013).
KE1: Increased, secretion of proinflammatory mediators (Event 1496) | High. Disruption of IL-6 gene leads to reduced mRNA (KE2: Transcription of genes encoding acute phase proteins, Increased ) and protein levels of acute phase proteins haptoglobin, α1-acid glycoprotein and Saa in mice liver and in serum (KE3: Systemic acute phase response) (Kopf et al., 1994). Blocking the IL-6 receptors reduced SAA1 mRNA, while blocking the IL-1β and tumor necrosis factor α receptors partially reduced the expression of SAA1 mRNA (KE2: Transcription of genes encoding acute phase proteins, Increased), in hepatic cell lines (Hagihara et al., 2004). Administration of monoclonal antibodies against IL-1β reduced blood levels of CRP (KE2: Transcription of genes encoding acute phase proteins, Increased and KE3: Systemic acute phase response), and decreased the incidence rates of recurrent cardiovascular events (AO), in patients with a history of myocardial infarction (Ridker et al., 2017).
KE2: Transcription of genes encoding acute phase proteins, Increased (Event 1438) | High. Gene transcription is necessary for the synthesis of proteins (KE3: Systemic acute phase response) (Alberts, 2017). Suppression of SAA3 and double knockout of SAA1/SAA2 reduces atherosclerotic plaque area (AO), in ApoE-/- mice, whereas overexpression of SAA3 or pulmonary dosing of SAA increases the atherosclerotic plaque area.
KE3: Systemic acute phase response (Event 1439) | High. Elevated levels of SAA (measured in blood) induce plaque progression (AO) (Christophersen et al., 2021; Dong et al., 2011; Thompson et al., 2018). Suppression of SAA3 and double knockout of SAA1/SAA2 reduces atherosclerotic plaque area (AO), in ApoE-/- mice (Thompson et al., 2018). CRP and SAA levels in blood are predictive of risk of cardiovascular disease (Emerging Risk Factors et al., 2010; Pai et al., 2004; Ridker, Hennekens, Buring, & Rifai, 2000). Anti-inflammatory therapy targeting IL-1β innate immunity pathway for 48 months via IL-1β antibody led to a significantly lowered CRP levels and the rate of recurrent cardiovascular events among patients with previous myocardial infarction as compared to subjects treated with placebo (Ridker et al., 2017).
AO: Atherosclerosis (Event 1443) | N/A. This is the AO and it is essential.
Uncertainties or Inconsistencies
- Physicochemical characteristics of nanomaterials such as size, surface area, surface functionalization, shape, composition, among others, affect the magnitude and duration of inflammation and acute phase response in mice (Bengtson et al., 2017; Danielsen et al., 2024; Gutierrez et al., 2023; Miszczak et al., 2025; Poulsen et al., 2017). In animal models, both inflammatory and acute phase response are predicted by the total surface area of the retained insoluble particles (Cosnier et al., 2021; Gutierrez et al., 2023).
- Carbon nanoparticle-induced proinflammatory transcriptional response and neutrophil influx in the lung occur independently of TLR2 and TLR4 following pulmonary exposure in mice (Danielsen et al., 2021).
- CRP and SAA are risk factors for cardiovascular disease (Ridker et al., 2000). However, Mendelian randomization studies have shown that CRP genotypes are not associated with risk of coronary heart disease and that genetically elevated levels of CRP are not associated with coronary heart disease risk (Collaboration et al., 2011; Elliott et al., 2009).
- In mice studies, it is possible to measure both SAA gene expression and protein levels, however the dynamic range for Saa gene expression is larger. In humans, measuring gene expression of acute phase proteins is not very common, as a tissue sample is needed, while measuring acute phase protein in blood is more common.
- It is suggested that acute phase proteins are mainly produced in the liver (Gabay & Kushner, 1999), however in mice the liver has subtle upregulation of Saa genes after exposure to ultrafine carbon particles or diesel exhaust particle. On the other hand, the lung shows a marked expression of Saa1, Saa2 and Saa3 mRNA as well as increased SAA3 levels in bronchoalveolar lavage fluid and lung tissue (Halappanavar et al., 2011; Saber et al., 2009; Saber et al., 2013).
- A level of inconsistency between the human study results exists. It has been observed that in most controlled human studies, an increase in CRP and/or SAA was observed after exposure to particulate matter (Baumann et al., 2018; Haase et al., 2022; Monse et al., 2018; Monse et al., 2021; Walker et al., 2022; Wyatt, Devlin, Rappold, Case, & Diaz-Sanchez, 2020). However, in other studies the exposure did not induce acute phase response (Andersen, Saber, Clausen, et al., 2018; Andersen, Saber, Pedersen, et al., 2018), maybe due to low levels of exposure (Andersen et al., 2019) and/or limited statistical power.

Weight of evidence:
Biological plausibility of each KER
Please also refer to AOP173: Substance interaction with the pulmonary resident cell membrane components leading to pulmonary fibrosis, which shares MIE and KE1 with the present AOP.
Support for Biological Plasuibility of KERs | Defining question | High | Moderate | Low
Is there a mechanistic (i.e., structural or functional) relationship between KEup and KEdown consistent with established biological knowledge? | Extensive understanding based on extensive previous documentation and broad acceptance -Established mechanistic basis | The KER is plausible based on analogy to accepted biological relationships but scientific understanding is not completely established. | There is empirical support for a statistical association between KEs (See 3.), but the structural or functional relationship between them is not understood.
MIE => KE1: Interaction with the lung cell membrane leads to Increased proinflammatory mediators (Relationship 1702) | Biological Plausibility of the MIE => KE1 is High. It is important to note that, traditionally, lung tissue inflammation in vivo is assessed by evaluating changes in the immune cell population within bronchoalveolar lavage fluid (i.e. Key event 1497). In contrast, in vitro studies typically assess tissue inflammation by measuring changes in the expression or levels of pro-inflammatory mediators (i.e. Key event 1496). Recent studies have established a link between elevated pro-inflammatory mediator levels (at the gene and/or protein level) and the influx of pro-inflammatory cells (e.g., neutrophil influx) into lung tissue (i.e. KER1703). Accordingly, throughout this document, neutrophil influx is used as proxy evidence to support KE1 (increased pro-inflammatory mediators). In clinical settings, CRP is one of the prominent markers of infection and inflammation, which is routinely assessed along the side of complete blood count for immune cells. Rationale: There is extensive evidence showing that interaction of stressors with the respiratory system induces the release of proinflammatory markers (Behzadi et al., 2017; Denholm & Phan, 1990; Dostert et al., 2008; Mossman & Churg, 1998). In addition, in vivo, recruitment of pro-inflammatory cells (example studies are referenced below) is measured as a marker of lung inflammation, increase of which is experimentally linked to increased pro-inflammatory mediators (KE1). Lipopolysaccharide (LPS)-induced pro-inflammatory response in terms of Il6 and Tnf transcription and neutrophil influx in bronchoalveolar lavage fluid was dependent on TLR2 receptor binding and activation (Danielsen et al., 2021). The neutrophil influx induced by the long and rigid carbon nanotubes was lower in TLR4 knockout mice compared to TLR4 wildtype mice. Similarly, graphene oxide-induced neutrophil influx was reduced in TLR2 knockout mice (Danielsen et al., 2021). In vitro, single-walled carbon nanotube-induced activation of primary human macrophages was shown to depend on both TLR2 and TLR4 (Mukherjee et al., 2018). Neutrophil influx was also shown to depend on macrophage motility and phagocytic activity following inhalation exposure to carbon black nanoparticles and quantum dots (Q. Liu et al., 2025). Following inhalation exposure, neutrophil influx in lungs of rats correlated with the total surface area of the pulmonary deposited nanomaterials for carbon black nanoparticles, titanium dioxide nanoparticles and different types of carbon nanotubes at all assessed post-exposure time points (Cosnier et al., 2021), suggesting that increased particle surface area can lead to increased particle-cell interaction and consequently, to inflammatory response in lungs. Different particles may interact with different lung resident cells following inhalation. In mice, cell-specific pro-inflammatory responses was observed after 12 h post-single intratracheal instillation to carbon black nanoparticles, double-walled carbon nanotubes, multiwalled carbon nanotube or lipopolysaccharide (Voss et al., 2025). The carbon-based materials elicited distinct inflammatory cytokine and cell responses via different modes of action. Carbon black nanoparticles triggered neutrophilia through alveolar epithelial activation and Cxcl1 and Csf2 expression but without apparent cell damage or macrophage activation. In contrast, the carbon nanotubes induced epithelial and macrophage damage, with alarmin release (IL-1α, IL-33) dominating the multiwalled carbon nanotube response. Double-walled carbon nanotubes caused alveolar epithelial injury, and pro-inflammatory macrophage and fibroblast-derived monocyte attractant (Ccl2, Ccl7) activation. All three carbon-based nanomaterials induced neutrophil influx in the bronchoalveolar lavage fluid. In an in vivo study of pulmonary exposure to diesel engine exhaust, dose-dependent production of pro-inflammatory cytokines in bronchoalveolar lavage fluid were observed 24 h postexposure to 5 different types of diesel engine exhaust (6, 18 and 54 ug/animal) (Bendtsen et al., 2020; McCarrick et al., 2025). Dose-dependent increases were reported for the following cytokines: CCL2, CCL20, CCL3L3, CSF2, CXCL1, GDNF, IL-1A, ITGB6, LGMN, TPP1 and PDGFB . Furthermore, CCL2, CXCL1, CCL3L3, CSF2, IL-1A were reported to correlate positively with neutrophil influx in bronchoalveolar lavage fluid (McCarrick et al., 2025).
KE1 => KE2: Increased proinflammatory mediators leads to Increased transcription of genes encoding acute phase proteins (Relationship 2053) | Biological Plausibility of the KE1 => KE2 is High. Rationale: Acute phase proteins are induced by pro-inflammatory cytokines. These cytokines are produced at sites of inflammation mainly by monocytes and macrophages (Gabay & Kushner, 1999; Mantovani & Garlanda, 2023; Uhlar & Whitehead, 1999; Venteclef, Jakobsson, Steffensen, & Treuter, 2011).
KE2 => KE3: Increased transcription of genes encoding acute phase proteins leads to Systemic acute phase response (Relationship 1589) | Biological Plausibility of the KE2 => KE3 is High. Rationale: After gene expression of acute phase proteins in tissues during inflammatory conditions, mRNA is translated and folded into proteins (Alberts, 2017). These proteins are then release to the systemic circulation (Van Eeden, Leipsic, Paul Man, & Sin, 2012).
KE3 => AO: Systemic acute phase response leads to Atherosclerosis (Relationship 2860) | Biological Plausibility of the KE3 => KE2 is High. Rationale: During acute phase response, SAA, one of the major acute phase proteins, replaces apolipoprotein A-1 from high density lipoprotein (HDL). This replacement obstructs the reverse transport of cholesterol to the liver, allowing the accumulation of cholesterol in cells (Lindhorst, Young, Bagshaw, Hyland, & Kisilevsky, 1997; McGillicuddy et al., 2009; Meek, Urieli-Shoval, & Benditt, 1994). Blood levels of CRP correlate with risk of cardiovascular disease in a large meta-analysis of 48 studies (Emerging Risk Factors et al., 2010).
Non-adjacent MIE => KE2: Interaction with the lung cell membrane leads to Increased transcription of genes encoding acute phase proteins (Relationship 2958) | Biological Plausibility of the MIE => KE2 is High. Rationale: After cells sense pathogens, tissue damage or dysmetabolism, production of acute phase proteins is triggered by cellular pattern-recognition molecules, through a cytokine cascade (Mantovani & Garlanda, 2023). Pulmonary exposure to nanomaterials induces expression of acute phase response genes in mice (Bengtson et al., 2017; Di Ianni et al., 2020; Erdely, Liston, et al., 2011; Gliga et al., 2026; Gutierrez et al., 2023; Hadrup et al., 2019; Hadrup et al., 2020; Halappanavar et al., 2015; Poulsen, Saber, Mortensen, et al., 2015; Saber et al., 2013).
Non-adjacent MIE => KE3: Interaction with the lung cell membrane leads to Systemic acute phase response (Relationship 2959) | Biological Plausibility of the MIE => KE3 is High. Rationale: Pulmonary inflammation occurs when stressors interact with the airways (Moldoveanu et al., 2009) and acute phase response is induced during inflammatory conditions (Gabay & Kushner, 1999). There is plenty of evidence showing that inhalation or instillation of stressors induces systemic acute phase response in controlled human exposure studies and in animal studies (Baumann et al., 2016; Bendtsen et al., 2019; Bengtson et al., 2017; Bourdon et al., 2012; Erdely, Liston, et al., 2011; Kim, Chen, Boyce, & Christiani, 2005; Monse et al., 2018; Monse et al., 2021; Poulsen et al., 2017; Poulsen, Saber, Williams, et al., 2015; Westberg et al., 2016).
Non-adjacent KE1 => KE3: Increased proinflammatory mediators leads to Systemic APR (Relationship 3052) | Biological Plausibility of the KE1 => KE3 is High. Rationale: Pro-inflammatory cytokines induce the release of acute phase proteins. These proteins are released from inflammatory sites to the systemic circulation (Gabay & Kushner, 1999; Mantovani & Garlanda, 2023).
Non-adjacent MIE => AO: Interaction with the lung cell membrane leads to Atherosclerosis (Relationship 2960) | Biological Plausibility of the MIE => AO is Moderate. Rationale: There is evidence that the interaction of the lungs with stressor induces atherosclerotic plaque progression; however, the mechanistic relationship has not been clarified and many different pathways may contribute (Christophersen et al., 2021; Erdely, Hulderman, et al., 2011; M. R. Miller et al., 2013; M. R. Miller & Newby, 2020; Van Eeden et al., 2012).
Empirical support for each KER
Please also refer to AOP173: Substance interaction with the pulmonary resident cell membrane components leading to pulmonary fibrosis, which shares MIE and KE1 with the present AOP.
Empirical Support | Defining question | High | Moderate | Low
Does KEup occur at lower doses and earlier time points than KE down and at the same dose of prototypical stressor, is the incidence of KEup > than that for KEdown? Are there inconsistencies in empirical support across taxa, species and prototypical stressor that don’t align with expected pattern for hypothesised AOP? | Multiple studies showing dependent change in both events following exposure to a wide range of specific prototypical stressors. (Extensive evidence for temporal, dose- response and incidence concordance) and no or few critical data gaps or conflicting data | Demonstrated dependent change in both events following exposure to a small number of specific prototypical stressors and some evidence inconsistent with expected pattern that can be explained by factors such as experimental design, technical considerations, differences among laboratories, etc. | Limited or no studies reporting dependent change in both events following exposure to a specific prototypical stressor (i.e., endpoints never measured in the same study or not at all); and/or significant inconsistencies in empirical support across taxa and species that don’t align with expected pattern for hypothesised AOP
MIE => KE1: Interaction with the lung cell membrane leads to Increased proinflammatory mediators (Relationship 1702) | Empirical Support of the MIE => KE1 is Moderate. Rationale: There are limited in vitro studies which show a temporal and dose-dependent relationship between these two events (Chan et al., 2018; Denholm & Phan, 1990; Roy, Singh, Das, Tripathi, & Dwivedi, 2014).
KE1 => KE2: Increased proinflammatory mediators leads to Increased transcription of genes encoding acute phase proteins (Relationship 2053) | Empirical Support of the KE1 => KE2 is High. Rationale: There are several studies showing dose concordance and temporal concordance between KEs (Bendtsen et al., 2019; Bendtsen et al., 2020; Di Ianni et al., 2020; Gliga et al., 2026; Kyjovska et al., 2015; McCarrick et al., 2025; Saber et al., 2012; Saber et al., 2013; Wallin et al., 2017).
KE2 => KE3: Increased transcription of genes encoding acute phase proteins leads to Systemic acute phase response (Relationship 1589) | Empirical Support of the KE2 => KE3 is High. Rationale: There are studies showing a dose concordance and temporal concordance between KE (Bengtson et al., 2017; Gutierrez et al., 2023; Poulsen et al., 2017; Saber et al., 2013). Increased transcription of acute phase response genes can be detected at lower dose levels than increased levels of acute phase proteins (Gutierrez et al., 2023; Saber et al., 2013).
KE3 => AO: Systemic acute phase response leads to Atherosclerosis (Relationship 2860) | Empirical Support of the KE3 => AO is Moderate. Rationale: There is a limited number of animal studies showing the relationship between the KEs, in addition of epidemiological studies showing association between the KEs (Christophersen et al., 2021; Dong et al., 2011; Emerging Risk Factors et al., 2010; Pai et al., 2004; Rivera et al., 2013; Thompson et al., 2015; Thompson et al., 2018). Anti-inflammatory therapy targeting IL-1β innate immunity pathway for 48 months via IL-1β antibody led to a significantly lowered CRP levels and the rate of recurrent cardiovascular events among patients with previous myocardial infarction as compared to subjects treated with placebo (Ridker et al., 2017).
Non-adjacent MIE => KE2: Interaction with the lung cell membrane leads to Increased transcription of genes encoding acute phase proteins (Relationship 2958) | Empirical Support of the MIE => KE2 is Moderate. Rationale: There are several studies showing a dose concordance and temporal concordance in animal studies. However, in the case of nanomaterials it has been shown that physicochemical characteristics affect the magnitude and duration of the expression of acute phase proteins in mice (Bengtson et al., 2017; Bourdon et al., 2012; Gutierrez et al., 2023; Kyjovska et al., 2015; Poulsen et al., 2017; Saber et al., 2013; Wallin et al., 2017).